# Tyrosine-protein kinase Mer (gene MERTK, UniProt Q12866, HMDBP01331, locus 2q14.1); also called Proto-oncogene c-Mer, Receptor tyrosine kinase MerTK

Organism: Homo sapiens
Type: enzyme
EC: 2.7.10.1
Location: Membrane; Single-pass type I membrane protein
General function: Involved in protein kinase activity
Specific function: In case of filovirus infection, seems to function as a cell entry factor
Domains: Pkinase_Tyr (PF07714), I-set (PF07679), fn3 (PF00041)

## Associated metabolites
Adenosine triphosphate; ADP

## Gene Ontology
Component: cell part; membrane
Function: protein binding; protein kinase activity; protein tyrosine kinase activity; transmembrane receptor protein tyrosine kinase activity; adenyl nucleotide binding; transferase activity; transferase activity, transferring phosphorus-containing groups; kinase activity; nucleoside binding; catalytic activity; binding; purine nucleoside binding; adenyl ribonucleotide binding; atp binding
Process: metabolic process; protein amino acid phosphorylation; phosphorylation; phosphate metabolic process; phosphorus metabolic process; cellular metabolic process

## References
PMID 15815621, PMID 19369195, PMID 16335952, PMID 17344846, PMID 17005688, PMID 8086340, PMID 11062461, PMID 16288044